Organism: Escherichia coli K-12 MG1655
General function: polysaccharide transport
Specific function: Involved in the uptake of chitosugars.

## Gene Ontology
Function: cell outer membrane; diacetylchitobiose metabolic process; ion transport; polysaccharide transport; pore complex; porin activity

Protein: Chitoporin (chiP, b0681, UniProt P75733)